A compound

Properties
- Formula: C18H21NO4
- Exact mass: 315.1471
- Mol weight: 315.36

Reactions
- S-Adenosyl-L-methionine + (S)-6-O-Methylnorlaudanosoline <=> S-Adenosyl-L-homocysteine + this compound (R05213, EC 2.1.1.121)

Pathways
- Isoquinoline alkaloid biosynthesis (map00950)

Classification
- Phytochemical compounds > Alkaloids > Alkaloids derived from tyrosine > Isoquinoline alkaloids

Name of this compound: (S)-Nororientaline
KEGG compound C06518

Cross-references
- PubChem: 8749
- NIKKAJI: J2.762.434K
